CGB3: pathway-derived functional interactions
Reactome functional interaction network. Organism: Homo sapiens.

- CGB3 is functionally linked, without direction, to [same complex, shared input] CGA.